Pathway figure: Flowchart of MRI pathway including patient risk stratification, when to perform biopsy
Paper: Delivering Clinical impacts of the MRI diagnostic pathway in prostate cancer diagnosis. Ivo G. Schoots, et al. Abdom Radiol (NY). 2020;45(12):4012-4022. PMC7716818, F1

Caption: Flowchart of MRI pathway including patient risk stratification, when to perform biopsy. On the left suggested pre- and post-MRI risk stratification (purple) and related actions (blue), on the right the flowchart with actions (ovals) and results (rectangles). Identification of low-risk (light gray boxes) and intermediate-/high-risk men (darker gray boxes). Pathway preference (continuous lines) and alternative routes (dashed lines) are combined. *This route is more theoretical: a man with a PI-RADS 4 or 5 score at first diagnosis most likely will not be categorized in low risk, only after negative biopsies despite consistent PI-RADS 4 or 5 scores, as a results of MRI false positives. **This route with targeted and systematic biopsies can further be adapted to specific clinical scenarios. A man with a large PI-RADS 5 focus may already benefit from only MRI-directed targeted biopsy. A man with a small PI-RADS 4 focus may benefit from only MRI-directed focal saturation biopsy, sampling the suspected region and its penumbra. PSA prostate-specific antigen, MRI magnetic resonance imaging, GP general practitioner, MDT multidisciplinary team
